gamma-hexachlorocyclohexane degradation (MetaCyc pathway; reactions matched in BKMS-react)

1. 3-oxoadipate + NADP+ = 2-maleylacetate + NADPH + H+
   enzyme: maleylacetate reductase (EC 1.3.1.32)
   note: NAD+ (see R02988); natural substrates
   ids: KEGG R02989; MetaCyc MALEYLACETATE-REDUCTASE-RXN; BRENDA BR36814
2. 3-oxoadipate + NAD+ = 2-maleylacetate + NADH + H+
   enzyme: maleylacetate reductase (EC 1.3.1.32)
   note: NADP+ (see R02989); natural substrates
   ids: KEGG R02988; MetaCyc MALEYLACETATE-REDUCTASE-RXN_WOP; BRENDA BR36814_WOP
3. gamma-hexachlorocyclohexane = gamma-pentachlorocyclohexene + HCl
   enzyme:  (EC 4.5.1); hexachlorocyclohexane dehydrochlorinase (EC 4.5.1.B1)
   note: natural substrates
   ids: KEGG R05386; MetaCyc LINA1-RXN; BRENDA BS417024
4. 1,2,4-Trichlorobenzene + Hydrochloric acid <=> 1,3,4,6-Tetrachloro-1,4-cyclohexadiene
   enzyme:  (EC SPONTANEOUS)
   note: spontaneous; natural substrates
   ids: KEGG R05483; MetaCyc LINABSPON-RXN
5. 2,5-Dichlorohydroquinone + 2 Glutathione <=> Chlorohydroquinone + Glutathione disulfide + Hydrochloric acid
   enzyme: no enzyme assigned;  (EC 2.5.1)
   note: 2,5-dichlorohydroquinone reductive dehalogenase; LinD; natural substrates
   ids: KEGG R05269; MetaCyc LIND-RXN
6. (3R,6R)-1,3,4,6-tetrachlorocyclohexa-1,4-diene + H2O = (1S,4R)-2,4,5-trichloro-2,5-cyclohexadiene-1-diol + chloride + H+
   enzyme: haloalkane dehalogenase (EC 3.8.1.5)
   note: natural substrates
   ids: MetaCyc LINB1-RXN
7. chlorohydroquinone + dioxygen = H+ + 5-chlorocarbonyl-4-hydroxy-penta-2,4-dienate
   enzyme: no enzyme assigned
   note: natural substrates
   ids: MetaCyc LINE-RXN
8. gamma-pentachlorocyclohexene = 1,3,4,6-tetrachloro-1,4-cyclohexadiene + HCl
   enzyme:  (EC 4.5.1); hexachlorocyclohexane dehydrochlorinase (EC 4.5.1.B1)
   note: natural substrates
   ids: KEGG R05387; MetaCyc LINA2-RXN; BRENDA BS417025
9. (1S,4R)-2,4,5-trichloro-2,5-cyclohexadiene-1-diol + H2O = (1S,4S)-2,5-dichloro-2,5-cyclohexadiene-1,4-diol + chloride + H+
   enzyme: haloalkane dehalogenase (EC 3.8.1.5)
   note: natural substrates
   ids: MetaCyc LINB2-RXN
10. (1S,4R)-2,4,5-trichloro-2,5-cyclohexadiene-1-diol = H+ + 2,5-dichlorophenol + chloride
   enzyme: no enzyme assigned
   note: natural substrates
   ids: MetaCyc LINBBSPON-RXN
11. 5-chlorocarbonyl-4-hydroxy-penta-2,4-dienate + H2O = H+ + 2-maleylacetate + chloride
   enzyme: no enzyme assigned
   note: natural substrates
   ids: MetaCyc RXN-10077
12. (1S,4S)-2,5-dichloro-2,5-cyclohexadiene-1,4-diol + NAD+ = H+ + 2,5-dichloro-p-quinol + NADH
   enzyme:  (EC 1.1.1)
   note: natural substrates
   ids: MetaCyc LINC-RXN
Gene names in square brackets are Swiss-Prot proteins with that EC number.